A model for UbpX function in the regulation of PCNA deubiquitylation

Organism: Plasmodium falciparum 3D7
Source: Malaria Parasite Metabolic Pathways (MPMP)

Proteins in the map:
- DNA helicase Rad18 (EC 3.6.4.12): PF3D7_1343400 (DNA repair protein RAD5, putative)
- DNA helicase Rad5 (EC 3.6.4.12): PF3D7_1343400 (DNA repair protein RAD5, putative)
- Mms2 (EC 6.3.2.19): PF3D7_0305700 (ubiquitin-conjugating enzyme mms2, putative)
- PCNA: PF3D7_1361900 (proliferating cell nuclear antigen 1)
- Pold (EC 2.7.7.7): PF3D7_1017000 (DNA polymerase delta catalytic subunit)
- Polz (EC 2.7.7.7): PF3D7_1037000 (DNA polymerase zeta catalytic subunit, putative)
- Rad6 (EC 2.3.2.23): PF3D7_0812600 (ubiquitin-conjugating enzyme E2, putative)
- Rev1 (EC 6.5.1.1): PF3D7_0910500 (DNA repair protein REV1, putative)
- SAP: PF3D7_0912500 (sap domain-containing protein)
- SDE2: PF3D7_0603000 (sde2 domain-containing protein, putative)
- Ubc13 (EC 6.3.2.19): PF3D7_0527100 (ubiquitin-conjugating enzyme E2 13)
- Ubiquitin: PF3D7_0815700 (apicoplast ubiquitin-like protein aubl); PF3D7_0818500 (zinc finger protein, putative); PF3D7_1314800 (ubiquitin-like protein, putative); PF3D7_1365900 (ubiquitin-60S ribosomal protein L40)
- Ubp1,8,9,11,12 (EC 3.4.19.12): PF3D7_0516700 (ubiquitin carboxyl-terminal hydrolase 2, putative)
- Ubp10: PF3D7_1317000 (U4/U6.U5 tri-snRNP-associated protein 2, putative)
- UBP13 (EC 3.4.19.12): PF3D7_0726500 (ubiquitin carboxyl-terminal hydrolase, putative)
- Ubp15,16,17 (EC 3.4.19.12): PF3D7_1414700 (ubiquitin carboxyl-terminal hydrolase, putative)
- Ubp5,14 (EC 3.4.19.12): PF3D7_0413900 (ubiquitin carboxyl-terminal hydrolase 13, putative)
- Ubp6,7 (EC 3.4.19.12): PF3D7_0527200 (ubiquitin carboxyl-terminal hydrolase 14)
- UbpX (EC 3.4.19.12): PF3D7_1414700 (ubiquitin carboxyl-terminal hydrolase, putative)
- UBR1/2: PF3D7_1233600 (asparagine and aspartate rich protein 1)
- USP1 (EC 3.4.19.12): PF3D7_0104300 (ubiquitin carboxyl-terminal hydrolase 1, putative)

Category: Genetic Information Processing > Replication
